Naphthols
Rattus norvegicus, Comparative Toxicogenomics Database, MeSH D009284

Interactions in context:
- Naphthols analog inhibits the reaction [Metribolone binds to AR protein] (PMID 3695475)
